Doxorubicin biosynthesis in Streptomyces peucetius subsp. caesius

Class: Antibiotic biosynthesis

Member: Aklavinone 12-hydroxylase DnrF, gene dnrF, UniProt P72495, EC 1.14.13.180
  aklavinone + NADPH + O2 + H(+) = epsilon-rhodomycinone + NADP(+) + H2O [RHEA:37835] PMID:7961477
  Cofactors: FAD
  Function: Involved in the biosynthesis of the anthracyclines carminomycin, rhodomycin, daunorubicin (daunomycin) and doxorubicin (adriamycin) which are aromatic polyketide antibiotics that exhibit high cytotoxicity and are widely applied in the chemotherapy of a variety of cancers. Catalyzes the incorporation of a hydroxyl group at position C-11 of aklavinone, resulting in epsilon-rhodomycinone.
Member: Cytochrome P-450 monooxygenase DoxA, gene doxA, UniProt Q93MI2, EC 1.14.13.181
  13-deoxydaunorubicin + NADPH + O2 + H(+) = 13-dihydrodaunorubicin + NADP(+) + H2O [RHEA:37851] PMID:5365804
  13-dihydrodaunorubicin + NADPH + O2 + H(+) = daunorubicin + NADP(+) + 2 H2O [RHEA:37847] PMID:5365804
  13-deoxycarminomycin + NADPH + O2 + H(+) = 13-dihydrocarminomycin + NADP(+) + H2O [RHEA:56360] PMID:5365804
  13-dihydrocarminomycin + NADPH + O2 + H(+) = carminomycin + NADP(+) + 2 H2O [RHEA:56364] PMID:5365804
  daunorubicin + NADPH + O2 + H(+) = doxorubicin + NADP(+) + H2O [RHEA:15717] PMID:5365804
  Cofactors: heme
  Location: Cytoplasm
